Organism: Saccharomyces cerevisiae S288C
EC: 6.1.1.20
Location: Mitochondrion matrix
General function: Involved in nucleotide binding
Specific function: Catalyzes direct attachment of p-Tyr (Tyr) to tRNAPhe. Permits also, with a lower efficiency, the attachment of m-Tyr to tRNAPhe, thereby opening the way for delivery of the misacylated tRNA to the ribosome and incorporation of ROS-damaged amino acid into proteins

## Reactions
tRNA(Phe) + Adenosine triphosphate + L-Phenylalanine => Adenosine monophosphate + Pyrophosphate + Phe-tRNA(Phe)

## Metabolites
Adenosine monophosphate; Adenosine triphosphate; Pyrophosphate; L-Phenylalanine

## Gene Ontology
Component: cell part; intracellular part; cytoplasm
Function: nucleoside binding; purine nucleoside binding; adenyl nucleotide binding; ion binding; adenyl ribonucleotide binding; cation binding; ATP binding; metal ion binding; ligase activity, forming carbon-oxygen bonds; magnesium ion binding; ligase activity, forming aminoacyl-tRNA and related compounds; nucleic acid binding; aminoacyl-tRNA ligase activity; RNA binding; catalytic activity; nucleotide binding; tRNA binding; phenylalanine-tRNA ligase activity; ligase activity; binding
Process: cellular macromolecule biosynthetic process; translation; tRNA processing; metabolic process; macromolecule metabolic process; cellular macromolecule metabolic process; RNA metabolic process; ncRNA metabolic process; phenylalanyl-tRNA aminoacylation; biosynthetic process; tRNA metabolic process; tRNA aminoacylation; tRNA aminoacylation for protein translation; macromolecule biosynthetic process

## References
PMID 3029120, PMID 9169875, PMID 1924298, PMID 12748633, PMID 14562095, PMID 14562106, PMID 14576278

Protein: Phenylalanyl-tRNA synthetase, mitochondrial (MSF1, YPR047W, UniProt P08425); also called Phenylalanine--tRNA ligase, PheRS